# D-glucosaminate-6-phosphate ammonia-lyase
KEGG ortholog K17468
Symbol: dgaE
EC: 4.3.1.29

Reactions catalysed:
D-Glucosaminate-6-phosphate <=> 2-Dehydro-3-deoxy-6-phospho-D-gluconate + Ammonia (R10408)

Pathways:
Pentose phosphate pathway (map00030)
Microbial metabolism in diverse environments (map01120)

Functional classification:
Enzymes > 4. Lyases > 4.3  Carbon-nitrogen lyases > 4.3.1  Ammonia-lyases > 4.3.1.29  D-glucosaminate-6-phosphate ammonia-lyase

References:
Miller KA et al. Salmonella utilizes D-glucosaminate via a mannose family phosphotransferase system permease and associated enzymes. J Bacteriol 195:4057-66 (2013) doi:10.1128/JB.00290-13
